Pathway: 1,4-dihydroxy-2-naphthoate biosynthesis
Organism: Mycobacterium bovis (strain BCG / Tokyo 172 / ATCC 35737 / TMC 1019)

Class: Quinol/quinone metabolism

Sub-pathway: 1,4-dihydroxy-2-naphthoate from chorismate
Step 2 of 7: 2-succinyl-5-enolpyruvyl-6-hydroxy-3-cyclohexene-1-carboxylate synthase, gene menD (JTY_0570), UniProt C1AKN5, EC 2.2.1.9
  isochorismate + 2-oxoglutarate + H(+) = 5-enolpyruvoyl-6-hydroxy-2-succinyl-cyclohex-3-ene-1-carboxylate + CO2 [RHEA:25593]
  Cofactors: Mg(2+), Mn(2+), thiamine diphosphate
  Function: Catalyzes the thiamine diphosphate-dependent decarboxylation of 2-oxoglutarate and the subsequent addition of the resulting succinic semialdehyde-thiamine pyrophosphate anion to isochorismate to yield 2-succinyl-5-enolpyruvyl-6-hydroxy-3-cyclohexene-1-carboxylate (SEPHCHC).
  Evidence for the pathway: by sequence model
Step 4 of 7: o-succinylbenzoate synthase, gene menC (JTY_0568), UniProt C1AKN3, EC 4.2.1.113
  (1R,6R)-6-hydroxy-2-succinyl-cyclohexa-2,4-diene-1-carboxylate = 2-succinylbenzoate + H2O [RHEA:10196]
  Cofactors: a divalent metal cation
  Evidence for the pathway: by sequence model
